Caption: This flowchart details the steps from LA in membrane phospholipids to lipid peroxidation, generation of toxic aldehydes (e.g., 4-HNE, MDA), activation of NF-κB, upregulation of Bcl-2, and ultimately, tumor cell survival.LA: linoleic acid; PC: phosphatidylcholine; PE: phosphatidylethanolamine; ROS: reactive oxygen speciesImage Credit: Joseph Mercola, DO
Paper: Optimizing Membrane Composition With C15 and Choline: A Novel Hypothesis to Mitigate Cancer Risk. Alexander Muacevic, et al. Cureus. 2025 Dec 23;17(12). PMC12826826, F4
Pathway figure: Molecular pathway from LA peroxidation to tumor survival
